MNXR167557: reaction in the MetaNetX namespace

Reaction: 1-hexadecanoyl-sn-glycero-3-phosphocholine (MNXM1107742) + H2O (WATER) = H(+) (MNXM1) + 1-hexadecanoyl-sn-glycero-3-phosphate (MNXM732965) + choline (MNXM90)
Mass and charge balanced.

The same reaction in each source database:
- Rhea 38975: 1-hexadecanoyl-sn-glycero-3-phosphocholine + H2O = 1-hexadecanoyl-sn-glycero-3-phosphate + choline + H(+)
